Deposition of Energy leads to Increase, lung cancer
Key event relationship 1983, AOP-Wiki
Upstream event: Deposition of Energy
Downstream event: Increase, lung cancer

Taxa (evidence): human (high), mouse (high), rat (high)
Life stages: All life stages (high)
Sex: Unspecific (high)

Part of:
- Deposition of energy leading to lung cancer (AOP 272)

Description:
Ionizing energy can traverse matter to induce biological damage. Tissue regions and cell types that are within depths of the traversable energy particles then have a higher likely hood of becoming transformed into malignant tumours (NRC 1990; Axelson 1995; Jostes 1996; NRC 1999; Kendall and Smith 2002; Al-Zoughool and Krewski 2009; Robertson et al. 2013). This multistep process is initiated by ionizations within the cell (L.E. Smith et al. 2003; Christensen 2014). If these ionizations hit DNA molecules, DNA damage is incurred, possibly in the form of double-strand breaks (DSBs) (J. Smith et al. 2003; Okayasu 2012; Lomax et al. 2013; Rothkamm et al. 2015). Inadequately repaired DNA damage could further lead to mutations and chromosomal aberrations (CAs), which often accumulate in the cell and disrupt the cellular dynamic. If these aberrations affect critical genes involved in the control of cell-cycle checkpoints it can promote uncontrolled cellular proliferation. An abnormally high rate of proliferation in cells of the respiratory tract can lead to lung tumourigenesis (Bertram 2001; Vogelstein and Kinzler 2004; Panov 2005; Hanahan and Weinberg 2011). Radon gas exposure at high levels is especially linked to carcinogenesis of the lung (Axelson 1995; Miller et al. 1996; NRC 1999; Kendall and Smith 2002; Al-Zoughool and Krewski 2009; Robertson et al. 2013).

Biological plausibility:
There is strong biological plausibility for the association between the direct deposition of energy by ionizing radiation and lung cancer incidence. The majority of the evidence is drawn from studies using radon gas as the stressor. Radon, a radioactive noble gas, is considered to be the second leading cause of lung cancer, behind smoking (Robertson et al. 2013; Rodríguez-Martínez et al. 2018; Axelson 1995; Miller et al. 1996; NRC 1999; Kendall and Smith 2002; Al-Zoughool and Krewski 2009; Robertson et al. 2013). Deposited energy from radiation in the form of particles can enter the body most often through inhalation (NRC 1999; Kendall and Smith 2002). These particles can deposit onto lung tissue and decay, producing harmful radiation (Axelson 1995; NRC 1999; Kendall and Smith 2002; Al-Zoughool and Krewski 2009). The radiation can ionize molecules within the cell and initiate the process of lung cancer. There are numerous reviews available detailing the molecular biology involved in lung carcinogenesis (Zabarovsky et al. 2002; Danesi et al. 2003; Massion and Carbone 2003; Panov 2005; Sher et al. 2008; Brambilla and Gazdar 2009; Eymin and Gazzeri 2009; Sanders and Albitar 2010; Larsen and Minna 2011; Santos et al. 2011) and discussing potential therapeutic options for lung cancer patients (Danesi et al. 2003; Massion and Carbone 2003; Sher et al. 2008; Eymin and Gazzeri 2009; PhD and MD 2011; Santos et al. 2011). Briefly there are three cellular steps: initiation, promotion and progression (reviewed by Gilbert 2009). Initiation refers to the interaction between the cell and the cancer-inducing agent, in this case ionizing radiation. The end-result of this interaction is irreversible genetic change(s) (NRC 1990; Pitot 1993). This, in turn, may lead to malfunctions in various pathways and, as the cell continues cycling, increasing genomic instability (NRC 1990). The promotion phase occurs when a promotor is applied to the irradiated cells and reversibly alters gene expression in an epigenetic fashion (NRC 1990; Pitot 1993), often by binding to its respective receptor (Pitot 1993). The promotor is not carcinogenic if applied alone, but it is capable of enhancing the oncogenic effect of the radiation (NRC 1990). For example, phorbol ester 12-O-tetradecanoylphorbol-13-acetate (TPA) is often used as a promotor and was shown to enhance the oncogenic effects of X-ray radiation when applied to C3H/10T½ cells in culture (Kennedy et al. 1978). In some cases, if the dose of the initiator is high enough, the promotion phase may be bypassed altogether (NRC 1990; Pitot 1993). The final irreversible stage of carcinogenesis is progression, which can be boosted by radiation exposure. This is defined as the point at which the benign tumour becomes malignant due to an accumulation of genetic abnormalities, including mutations and chromosomal aberrations. At this point, the tumour grows rapidly due to high rates of cell proliferation, and the levels of genomic instability continue to increase (NRC 1990; Pitot 1993).

Empirical evidence:
There is strong empirical evidence supporting the relationship between direct deposition of energy by ionizing radiation and the development of lung cancer. The evidence presented below is summarized in table 12, here (click link). Biologically based mechanistic models of carcinogenesis have been developed that describe the complex process of maliginancy (Ruhme et al. 2017; Luebeck et al. 1999; Zaballa 2016, Eidemuller 2012; Heidenreich 2012; Jacob 2007, Hazelton 2006; Brugmans 2004 and Heidenreich 2000). There is a vast number of reviews that provide evidence of this association (Axelson 1995; Jostes 1996; NRC 1999; Kendall and Smith 2002; Al-Zoughool and Krewski 2009; Robertson et al. 2013; Sheen et al. 2016; Chadwick, 2017; Clement et al. 2010; UNSCEAR 2019). Overall, there is strong empirical evidence available supporting dose and incidence concordance, strong epidemiological data, and strong support for temporal concordance.
Figure 1: Plot of studies (y-axis) against equivalent dose (Sv) used to determine the empircal link between direct deposition of energy and increased rates of lung cancer. The y-axis is ordered from low LET to high LET from top to bottom.
Figure 2: Plot of studies (y-axis) against time over which studies were conducted for a temporal response used to determine the empircal link between direct deposition of energy and increased rates of lung cancer. The y-axis is ordered from low LET to high LET from top to bottom.
Dose and Incidence Concordance
There are numerous studies available that provide evidence supporting a dose/incidence concordance between the direct deposition of energy by ionizing radiation and the incidence of lung cancer. Several in vitro studies showed that cells could be induced to obtain oncogenic characteristics through radiation exposure (Hei et al. 1994; Miller et al. 1995); these oncogenic transformations also increased in a dose-dependent manner in some cases (Miller et al. 1995). Likewise, irradiation of rats at levels comparable to those experienced by uranium miners (25 - 3000 WLM of radon and its progeny) resulted in a dose-dependent increase in lung carcinoma incidence (Monchaux et al. 1994). Furthermore, a simulation model was developed that predicted an increased probability of a lung tumour after exposure to radiation doses ranging from 0 - 800 WLM (Hofmann et al. 2002). Munley et al. ( 2011) exposed bi-transgenic CCSP-rtTA/Ki-ras mice 80–160 mGy and showed staistically significant increase in the frequency of lung cancer incidence with a higher number in females. Evidence also exists for a dose-dependent linear relationship between excess relative risk of lung cancer and exposure to other non-radon forms of ionizing radiation such as that from survivors of the atomic bombs at Hiroshima and Nagasaki (Cahoon et al., 2017).
Human Epidemiological Studies
Indoor Radon Exposure
Indoor radon levels and lung cancer risk has been studied to establish a relationship between indoor radon exposure and lung carcinogenesis. The World Health Organization (WHO) recommends residential radon levels to be 100 Bq/m3 or less. This is based on the results of the two most relevant, large-scale residential radon studies, encompassing populations across Europe (Darby et al. 2005) and North America (Krewski et al. 2005; Krewski et al. 2006). These studies found a positive association between indoor radon exposure and lung cancer risk (Darby et al. 2005; Krewski et al. 2005; Krewski et al. 2006). A systematic review of never-smokers exposed to residential radon encompassing 14 studies across the world suggested a possible increased risk of lung cancer. There were, however, inconsistencies in results across studies (Torres-Durán et al. 2014), predominately due to confounders and dosimetric calculations. In a review published by Sheen et al. (2016), analysis of results from 24 case-control studies examining residential radon exposure and lung cancer risk also found conflicting results. A portion of the studies did, however, show a significantly increased risk in subjects exposed to higher radon concentrations.
Outdoor Radon Exposure
In terms of outdoor radon exposure, most data is derived from studies of lung cancer in miners occupationally exposed to radon. Overall, there seems to be a positive association between radon exposure and lung cancer risk. This was evident in a cohort of uranium miners who worked in mines in Ontario, Canada between 1954 and 1996 (Ramkissoon et al. 2018); in tin miners from Yunnan, China followed from 1976 - 1988 (Hazelton et al. 2001); and in a pooled analysis of underground miners of various nationalities from 11 cohort studies (Lubin et al. 1995); in a recent cohort study of pooled uranium miners analysis, also known as PUMA (Rage et al., 2020). Furthermore, a section of a review paper that examined epidemiological studies of radon-exposed miners found a positive, statistically significant association between radon exposure and lung cancer risk in all studies examined (Al-Zoughool and Krewski 2009, UNSCEAR 2006). In one study looking at the histopathology of lung carcinoma in a cohort of German uranium miners, it was shown that the relative frequency of specifically SqCC was associatd with increased expousre to radon (Kreuzer et al., 2000). This was confirmed in a later study, which showed increased relative frequency of both SqCC and SCLC when compared to AC (Taeger et al., 2006).
Indoor and Outdoor Radon Exposure
The association between lung cancer risk, and radon exposure was further fortified by a large systematic review that synthesized results from 16 studies of both indoor and outdoor exposure. This systematic review analysed results from studies of miners, pooled population studies and case control studies. Overall, there was a positive association found between radon exposure and SCLC risk (Rodríguez-Martínez et al. 2018). Results from these epidemiological studies suggest that radon exposure is linked to lung carcinogenesis, whether people are exposed indoors or outdoors.
Temporal Concordance
There is empirical evidence supporting that the direct deposition of energy by ionizing radiation precedes the development of lung cancer. In cells that were oncogenically transformed by irradiation, the oncogenic characteristics were detected weeks after the irradiation (Hei et al. 1994; Miller et al. 1995). Similarly, tumours induced in nude mice by inoculation with oncogenic cells took months to grow (Hei et al. 1994), while lung cancer in rats exposed to radon were not detected for months to years (Monchaux et al. 1994). In humans, the risk of lung cancer was also found to increase with increasing time since exposure (Hazelton et al. 2001; Cahoon et al., 2017) and with longer periods of exposure (Lubin et al. 1995). In addition, the lung cancer simulation model developed by Hofmann (2002) was based on an average radiation exposure time of 4 years. One study using distributed lag non-linear models (DLNMs) showed that risk onset began at about 2 years following initial exposure to radon in uranium miners, with the mean lag period being 15 years (Aßenmacher et al., 2019).
Essentiality
Not identified.

Uncertainties and inconsistencies:
Uncertainties and inconsistencies in this KER are as follows:
- Studies have shown that dose-rates (Brooks et al. 2016) and radiation quality (Nikjoo et al. 1997; Sutherland et al. 2000; Jorge et al. 2012) are factors that can influence the dose-response relationship.
- Low-dose radiation has been observed to have beneficial effects and may even invoke protection against spontaneous genomic damage and induced mutations (Feinendegen 2005; Day et al. 2007; Feinendegen et al. 2007; Shah et al. 2012; Nenoi et al. 2015).
- Deposition of ionizing energy is a stochastic event; as such, the nucleus is not the only region that may be affected by radiation exposure. In vitro evidence has shown that ionizing radiation may also cause genotoxic effects when deposited in the cytoplasm (Wu et al. 1999).
- When analyzing the relationship between radiation exposure and lung cancer in miners, other confounding carcinogen exposures, including silica, diesel engine exhaust, arsenic and tobacco, should also be accounted for (Cocco et al. 1994; Hazelton et al. 2001; Cao et al. 2017).
- There are inherent difficulties in measuring radon exposures in the general public. Residential radon levels are measured using alpha trackers, but people all have different lifestyles and spend differing amounts of time in their home. Furthermore, it is very common for people to move from home to home. These factors challenge the ability to accurately estimate an individual’s radon exposure and thus to extrapolate this to lung cancer risk (Axelson 1995; Robertson et al. 2013).
- While some of the epidemiological studies summarized in a systemic review by Torres-Duran et al (2014) showed an association between residential radon exposure and lung cancer, others did not. This is a result of uncertainties in dosimetric considerations, radon exposure levels, confounders such as smoking
- There has been controversy surrounding the ICRP-reported dose coefficients being used to estimate risk from radon exposure. These coefficients were different across several ICRP reports and thus gave different estimates of risk for an identical radon exposure scenario. A report by Muller (2016) highlighted these controversies and summarized the results of a radon workshop addressing the situation (Müller et al. 2016).
- A paper by Zarnke (2019) critiques the conclusions drawn by the BEIR VI report regarding radon exposure and health effects. Based upon the authors’ analyses, radon exposure in the home is not linked to lung cancer, and may in fact be protective against smoking-induced lung cancer.

Known modulating factors:
There are several agents, summarized in the NRC 1990 report, that may affect radiation-mediated oncogenic transformations/carcinogenesis. Some agents can enhance the effects of radiation to increase the accumulation of oncogenic characteristics. These include hydroxyurea and 12-O-tetradecanoyl-phorbol-acetate (TPA) (NRC 1990). The effects of hydroxyurea were seen within 11 hours of treatment (Hahn et al. 1986), while the effects of TPA were evident both immediately following irradiation, and up to 96 hours post-irradiation (Kennedy et al. 1978). Other agents may reduce the effectiveness of radiation-induced malignant transformations. Suppressors of radiation-mediated oncogenic transformations include antipain (a protease inhibitor), selenium, and 5-aminobenzamide. Hormone levels may also have an effect on the radiation-carcinogenesis relationship. For example, high levels of thyroid hormone T3 worked synergistically with radiation to enhance oncogenic characteristics, while low T3 levels antagonized the effects of radiation (NRC 1990). Studies have also discussed sex as a modulating factor to radon induced lung cancer. Kim et al. 2016 reported that the proportion of lung cancer deaths induced by radon was slightly higher in females but after stratifying for smoking, the attributable risk of lung cancer death was similar between gender. A review analyzing sex differences of radiation response, generally found that the excess relative risk for lung cancer was higher in females than males when workers were exposed to plutonium at the Mayak nuclear facility (Narendran et al. 2019). Similarily, a higher excess relative risk for lung cancer was found in females after Japanese atomic bomb exposure (Cahoon et al. 2017; Ozasa et al. 2012)

Quantitative understanding:
There are many epidemiological studies available that provide quantitative data linking radiation exposure with lung cancer risk, incidence and/or death. Results from several of these studies are summarized in the table below.
Reference | Summary
UNSCEAR, 2000 | Study of general population and its exposure to low LET radiation with a dose of 1 Sv. Study found a lifetime risk estimate for solid cancer mortality of 9% for men and 13% for women.
EPA, 2003 | Study of the general population (USA) exposed to residential levels of radon found a lung cancer deaths linked at 14.3% (in 1995) at a risk per unit of radon exposure as 5.38x10-4 per WLM. Two further studied sampled from strictly non- and smoking-populations for similar levels of residential radon exposure. From the smoking population the risk per unit radon exposure was higher, 9.68x10-4 per WLM compared to the non-smoking population; 1.67x10-4 per WLM.
Darby, 2005 | Study covering 13 European cohorts who were exposed to residential levels of radon found that lung cancer risks increases by 8.4% per 100 Bq/m^3.
Krewski, 2006 | 7 North American cohorts were studied who were exposed to residential levels of radon. It was found that the odds ratio, OR(x) = 1 + 0.00096x. The odds ratio for subjects living in 1-2 residences with 20+ years of radon monitoring. OR(x) = 1 + 0.00176x.
Grundy et al., 2017 | Study of the general population of Alberta (Canada) exposed to residential levels of radon in the range of 71.0 Bq/m3 (Alberta mean). Study found that overall, lung cancer deaths linked to radon were 16.6% (324 excess attributable cases). Ever smoker lung cancer deaths linked to radon: 15.6% (274 excess attributable cases). and never smoking lung cancer deaths linked to radon were: 24.8% (48 excess attributable cases).
Peterson et al., 2013 | A study of the general population in Ontario exposed to residential levels of radon (Ontario mean: 43 Bq/m3) found the % of lung cancer deaths linked to radon as being 13.6% (847 cases). Ever smoker lung cancer deaths linked to radon: 15.6% (274 excess attributable cases). Never smoker lung cancer deaths linked to radon: 24.8% (48 excess attributable cases).
Lagarde et al., 2001 | Study of the general population in Sweden exposed to residential levels of radon. Study found relative risk of lung cancer at different exposure levels: 50 Bq/m3: 1.08 with a confidence interval of 0.8-1.5. 80 Bq/m3: 1.18 with a confidence interval of 0.9 - 1.6. 140 Bq/m3: 1.44 with a confidence interval of 1.0 - 2.1. Overall excess relative risk: 10% per 100 Bq/m3.
Torres-Duran et al., 2014 | Study of the general population (obtained through a systemic review of 14 studies) of residential radon exposure *TABLE 2*
Al-Zoughool and Krewski, 2009 | *TABLE 2*

Response-response relationship:
Overall, studies suggest that there is a positive relationship between radiation exposure and lung cancer risk. A direct basis for the link has been provided by epidemiological studies in miners occupationally exposed to radon (UNSCEAR 2006, Lubin et al. 1995; Ramkissoon et al. 2018). In a study of tin miners exposed to radon, there was an increasing risk of lung cancer with increasing radon exposure (Hazelton et al. 2001). This positive relationship has likewise also been found in residential radon studies (Darby et al. 2005; Krewski et al. 2005; Krewski et al. 2006). A large systemic review encompassing miner cohort studies, pooled population studies, and case-control studies showed a strong association between residential radon concentration and lung cancer (Rodríguez-Martínez et al. 2018). Mechanistic in vitro (Miller et al. 1995) and in vivo (Monchaux et al. 1994) experimental models also provide data to support this relationship.

Time scale:
There is some quantitative data available regarding the time scale between radiation exposure and the development of lung cancer. In vitro oncogenic transformations were evident 6 weeks after cells were irradiated with X-rays or charged particles of varying LETs (Miller et al. 1995). Similarly, irradiated, tumourigenic bronchial epithelial cells were able to induce tumour growth within 13 weeks of injection into nude mice; tumours reached a size of 0.6 - 0.7 cm by 6 months post-inoculation. In comparison, unirradiated implanted cells did not induce tumour growth (Hei et al. 1994). Epidemiology studies also suggest that lung cancers are detected years after exposure to radiation (Lubin et al. 1995; Darby et al. 2005; Torres-Durán et al. 2014; Rodríguez-Martínez et al. 2018; Ramkissoon et al. 2018). Exposure to radon for longer periods of time predicts an increased relative risk of lung cancer; this risk increased with increasing duration of exposure over 5, 10 and 20 years (Lubin et al. 1995). In a study of tin miners, there were sharp increases in risk at approximately 40 years since first exposure and approximately 40 years since last exposure (Hazelton et al. 2001).

Feedback loops:
Not identified.

Taxonomic applicability:
The domain of applicability for this KER is multicellular organisms that possess lungs.

References:
Al-Zoughool, M. & D. Krewski (2009), "Health effects of radon: A review of the literature.", Int. J. Radiat. Biol., 85(1):57–69. doi:10.1080/09553000802635054.
Aßenmacher, M. et al., (2019), Exposure-lag-response associations between lung cancer mortality and radon exposure in German uranium miners. Radiat Environ Biophys., Aug;58(3):321-336. doi: 10.1007/s00411-019-00800-6. Epub 2019 Jun 19. PMID: 31218403.
Axelson, O. (1995), "Cancer risks from exposure to radon in homes.", Environ Health Perspect. 103(Suppl 2):37-43, doi: 10.1289/ehp.95103s237
Bertram, J.S. (2001), "The molecular biology of cancer.", Mol. Aspects. Med. 21:166–223. doi:10.1016/S0098-2997(00)00007-8.
Brambilla, E. & A. Gazdar (2009), "Pathogenesis of lung cancer, a roadmap for therapies.", Eur. Respir. J., 33(6):1485–1497. doi:10.1183/09031936.00014009.
Brooks, A.L., D.G. Hoel & R.J. Preston (2016), "The role of dose rate in radiation cancer risk: evaluating the effect of dose rate at the molecular, cellular and tissue levels using key events in critical pathways following exposure to low LET radiation.", Int. J. Radiat. Biol. 92(8):405–426. doi:10.1080/09553002.2016.1186301.
Brugmans, M. J. P. et al. (2004), "Radon-induced lung cancer in French and Czech miner cohorts described with a two-mutation cancer model", Radiation and Environmental Biophysics, 43(3). https://doi.org/10.1007/s00411-004-0247-6.](https://doi.org/10.1007/s00411-004-0247-6.
Cahoon, E.K. et al., (2017), Lung, Laryngeal and Other Respiratory Cancer Incidence among Japanese Atomic Bomb Survivors: An Updated Analysis from 1958 through 2009., Radiat Res., May;187(5):538-548. doi: 10.1667/RR14583.1. Epub
Cao, X. et al. (2017), "Radon-induced lung cancer deaths may be overestimated due to failure to account for confounding by exposure to diesel engine exhaust in BEIR VI miner studies.", PLoS One. 12(9):1–15. doi:10.1371/journal.pone.0184298.
Chadwick, K.H., (2017), Towards a new dose and dose-rate effectiveness factor (DDREF)? Some comments., J Radiol Prot., 37:422-433. doi: 10.1088/1361-6498/aa6722.
Christensen, D.M. (2014), "Management of Ionizing Radiation Injuries and Illnesses, Part 3: Radiobiology and Health Effects of Ionizing Radiation.", J. Am. Osteopath Assoc., 114(7):556–565. doi:10.7556/jaoa.2014.109.
Clement, C. H. et al. (2010), "Lung Cancer Risk from Radon and Progeny and Statement on Radon", Annals of the ICRP, 40(1). https://doi.org/10.1016/j.icrp.2011.08.011.](https://doi.org/10.1016/j.icrp.2011.08.011.
Cocco, P.L. et al. (1994), "Mortality of Sardinian lead and zinc miners: 1960-88.", Occup Environ Med., 51(10):674–682., doi:10.1136/oem.51.10.674.
Danesi, R. et al. (2003), "Pharmacogenetics of Anticancer Drug Sensitivity in Non-Small Cell Lung Cancer." 55(1):57-103. doi:10.1124/pr.55.1.4.57.
Darby, S. et al. (2005), "Radon in homes and risk of lung cancer: Collaborative analysis of individual data from 13 European case-control studies.", Br Med J., 330(7485):223–226. doi:10.1136/bmj.38308.477650.63.
Day, T.K. et al. (2007), "Adaptive Response for Chromosomal Inversions in pKZ1 Mouse Prostate Induced by Low Doses of X Radiation Delivered after a High Dose.", Radiat Res. 167(6):682–692. doi:10.1667/rr0764.1.
Eidemüller, M. et al. (2012), "Lung Cancer Mortality (1950–1999) among Eldorado Uranium Workers: A Comparison of Models of Carcinogenesis and Empirical Excess Risk Models", (D.L. McCormick, Ed.)PLoS ONE, 8(7). https://doi.org/10.1371/journal.pone.0041431.](https://doi.org/10.1371/journal.pone.0041431
Eymin, B. & S. Gazzeri (2010), "Role of cell cycle regulators in lung carcinogenesis.", Cell Adh Migr. 4(1):114–123.
Feinendegen, L.E. (2005), "UKRC 2004 debate Evidence for beneficial low level radiation effects and radiation hormesis. Radiology.", 78:3–7. doi:10.1259/bjr/63353075.
Feinendegen, L.E., M. Pollycove & R.D. Neumann (2007), "Whole-body responses to low-level radiation exposure: New concepts in mammalian radiobiology.", Exp. Hematol. 35(4 SUPPL.):37–46. doi:10.1016/j.exphem.2007.01.011.
Gilbert, E.S. (2009), "Ionizing Radiation and Cancer Risks: What Have We Learned.", Int. J. Radiat. Biol., 85(6):467–482, doi:10.1080/09553000902883836.
Hahn, P. et al. (1986), "Chromosomal Changes without DNA Overproduction in Hydroxyurea-treated Mammalian Cells: Implications for Gene Amplification.", Cancer Res. Cancer Research. 46(9):4607-12.
Hazelton, W. D. et al. (2006), "Biologically Based Analysis of Lung Cancer Incidence in a Large Canadian Occupational Cohort with Low-Dose Ionizing Radiation Exposure, and Comparison with Japanese Atomic Bomb Survivors", Journal of Toxicology and Environmental Health, 69(11).
Hanahan, D. & R.A. Weinberg (2011), "Review Hallmarks of Cancer: The Next Generation.", Cell. 144(5):646–674. doi:10.1016/j.cell.2011.02.013.
Hazelton, W.D. et al. (2001), "Analysis of a Historical Cohort of Chinese Tin Miners with Arsenic, Radon, Cigarette Smoke, and Pipe Smoke Exposures Using the Biologically Based Two-Stage Clonal Expansion Model.", Radiat Res. 156(1):78–94. doi:10.1667/0033-7587(2001)156[0078:aoahco]2.0.co;2.
Health Canada - Radon Guid. 2017. Guide for Radon Measurements in Residential Dwellings. :1–22.
Hei, T.K et al. (1994), "Malignant transformatin of human bronchial epithelial cells by radon-simulated α-particles.", Carcinogenesis 15(3):431-437, doi: 10.1093/carcin/15.3.431.
Heidenreich, W. F. et al. (2000), "Analysis of lung tumour risk in radon-exposed rats: an intercomparison of multi-step modelling", Radiation and Environmental Biophysics, Vol. 39(4). https://doi.org/10.1007/s004110000075.](https://doi.org/10.1007/s004110000075.
Heidenreich, W. F. et al. (2012), "Lung cancer mortality in the European uranium miners cohorts analyzed with a biologically based model taking into account radon measurement error.", Radiation and Environmental Biophysics, 51(3). https://doi.org/10.1007/s00411-012-0423-z.](https://doi.org/10.1007/s00411-012-0423-z.
Hofmann, W. et al. (2002), "Energy deposition, cellular radiation effects and lung cancer risk by radon progeny alpha particles.", Radiat Prot Dosimetry, 99(1–4):453–456. doi:10.1093/oxfordjournals.rpd.a006830.
Jacob, P. et al. (2007), "Lung cancer risk of Mayak workers: modelling of carcinogenesis and bystander effect.", Radiation and Environmental Biophysics, 46(4). https://doi.org/10.1007/s00411-007-0117-0.](https://doi.org/10.1007/s00411-007-0117-0.
Jorge, S.-G. et al. (2012), "Evidence of DNA double strand breaks formation in Escherichia coli bacteria exposed to alpha particles of different LET assessed by the SOS response.", Appl. Radiat. Isot. 71(SUPPL.):66–70. doi:10.1016/j.apradiso.2012.05.007.
Jostes, R.F. (1996), "Genetic, cytogenetic, and carcinogenic effects of radon: a review.", Mutat. Res. / Rev. in Genet. Toxicol. 340(2-3):125–139. doi: 10.1016/s0165-1110(96)90044-5.
Kendall, G.M. & T.J. Smith (2002), "Doses to organs and tissues from radon and its decay.", Journal of Radiological Protection. 22(4):389-406.doi:10.1088/0952-4746/22/4/304.
Kennedy, A.R. et al. (1978), "Enhancement of X-ray Transformation by 12-O-Tetradecanoyl-phorbol-13- acetate in a Cloned Line of C3H Mouse Embryo Cells1.", Cancer Res. 38(2):439-43.
Kim, S. H. et al. (2016), “Attributable risk of lung cancer deaths due to indoor radon exposure.”, Annals of occupational and environmental medicine, 28(8). https://doi.org/10.1186/s40557-016-0093-4.
Kreuzer, M. et al. (2000), Histopathologic findings of lung carcinoma in German uranium miners., Cancer. 89(12):2613-2621.
Kreuzer, M. et al., (2015), Lung cancer risk at low radon exposure rates in German uranium miners., Brit J Cancer. 113:1367-1369.
Krewski, D. et al. (2005), "Residential Radon and Risk of Lung Cancer.", Epidemiology. 16(2):137–145. doi:10.1097/01.ede.0000152522.80261.e3.
Krewski, D. et al. (2006), "A combined analysis of north American case-control studies of residential radon and lung cancer.", J. Toxicol. Environ. Heal. - Part A. 69(7–8):533–597. doi:10.1080/15287390500260945.
Larsen, J.E. & J. Minna (2011), "Molecular Biology of Lung Cancer: Clinical Implications.", Clin. Chest Med., 32(4):703–740. doi:10.1016/j.ccm.2011.08.003.
Lomax, M.E., L.K. Folkes & P.O. Neill (2013). "Biological Consequences of Radiation-induced DNA Damage: Relevance to Radiotherapy", Statement of Search Strategies Used and Sources of Information Why Radiation Damage is More Effective than Endogenous Damage at Killing Cells Ionising Radiation-induced Do. 25:578–585. doi:10.1016/j.clon.2013.06.007.
Lubin, J.H. et al. (1995), "Lung Cancer in Radon-Exposed Miners and Estimation of Risk From Indoor Exposure.", JNCI Journal of the National Cancer Institute. 87(11):817-27. doi:10.1093/jnci/87.11.817.
Luebeck, E.G. et al. (1999), "Biologically based analysis of the data for the Colorado uranium miners cohort: age, dose and dose-rate effects.", Radiat., Res., 152(4):339-51, doi: 10.2307/3580219.
Massion, P.P. & D.P. Carbone (2003), "The molecular basis of lung cancer: molecular abnormalities and therapeutic implications.", Respiratory Research, 4(1):12, doi: 10.1186/1465-9921-4-12.
Miller, R.C. et al. (1995), "The Biological Effectiveness of Radon-Progeny Alpha Particles.", Radiat. Res. 142(1):61–69. doi:10.2307/3578967.
Miller, R.C. et al. (1996), "The Biological Effectiveness of Radon-Progeny Alpha Particles V . Comparison of Oncogenic Transformation by Accelerator-Produced Monoenergetic Alpha Particles and by Polyenergetic Alpha Particles from Radon Progeny.", Radiat Res., 146(1):75-80. doi: 10.2307/3579398.
Monchaux, G. et al. (1994), "Carcinogenic and Cocarcinogenic Effects of Radon and Radon Daughters in Rats.", Environmental Health Perspectives, 102(1):64-73, doi: 10.1289/ehp.9410264
Müller, W.U. et al. (2016), "Current knowledge on, radon risk: implications for practical radiation protection?", radon workshop, 1/2 December 2015, Bonn, BMUB (Bundesministerium für Umwelt, Naturschutz, Bau und Reaktorsicherheit; Federal Ministry for the Environment, Nature Conservation, Building and Nuclear Safety). Radiat Environ Biophys. 55(3):267–280. doi:10.1007/s00411-016-0657-2.
Narendran, N. et al. (2019), “Sex difference of radiation response in occupational and accidental exposure.”, Frontiers in Genetics, 260(10). https://doi.org/10.3389/fgene.2019.00260.
Nenoi, M., B. Wang & G. Vares (2015), "In vivo radioadaptive response: A review of studies relevant to radiation-induced cancer risk.", Hum Exp Toxicol. 34(3):272–283. doi:10.1177/0960327114537537.
Nikjoo, H. et al. (1997), "Computational modelling of low-energy electron-induced DNA damage by early physical and chemical events.", Int. J. Radiat. Biol. 71(5):467–483. doi:10.1080/095530097143798.
Beir V. 1990. Health Effects of Exposure to Low Leveles of Ionizing Radiation. National Academies Press.
Beir V. 1999. Health Effects of Exposure to Low Leveles of Ionizing Radiation. National Academies Press.
Okayasu, R. (2012), "Repair of DNA damage induced by accelerated heavy ions-A mini review.", Int. J. Cancer. 130(5):991–1000. doi:10.1002/ijc.26445.
Panov, S.Z. (2005), "Molecular biology of the lung cancer.", Radiology and Oncology 39(3):197–210.
Pitot, H. (1993), "The molecular biology of carcinogenesis.", Cancer, 72(S3):962–970, doi: 10.1002/1097-0142(19930801)72:3+3.0.CO;2-H.
Rage, E. et al., (2020), PUMA – pooled uranium miners analysis: cohort profile., Occup Environ Med. 77:194-200. doi: 10.1136/oemed-2019-105981
Ramkissoon, A. et al. (2018), "Histopathologic Analysis of Lung Cancer Incidence Associated with Radon Exposure among Ontario Uranium Miners.", International Journal of Environmental Research and Public Health 15(11):2413. doi:10.3390/ijerph15112413.
Robertson, A. et al. (2013), "The cellular and molecular carcinogenic effects of radon exposure.", International Journal of Molecular Sciences. 14(7):14024-63. doi:10.3390/ijms140714024.
Rodríguez-Martínez, Á. et al. (2018), "Residential radon and small cell lung cancer.", Cancer Lett. 426:57–62. doi:10.1016/j.canlet.2018.04.003.
Rothkamm, K. et al. (2015), "Review DNA Damage Foci: Meaning and Significance.", Environ. Mol. Mutagen. 56(6):491-504, doi:10.1002/em.
Rühm, W., M. Eidemüller M & J.C. Kaiser (2017), "Biologically-based mechanistic models of radiation-related carcinogenesis applied to epidemiological data.", Int. J. Radiat., Biol. 93(10):1093-1117. doi: 10.1080/09553002.2017.1310405.
Sanders, H.R. & M. Albitar (2010), "Somatic mutations of signaling genes in non-small-cell lung cancer.", Cancer Genet Cytogenet. 203(1):7–15. doi:10.1016/j.cancergencyto.2010.07.134.
da Cunha Santos, G., F.A. Shepherd & M.S. Tsao (2010), "EGFR Mutations and Lung Cancer.", Annu Rev. Pathol., doi:10.1146/annurev-pathol-011110-130206.
Shah, D.J., R.K. Sachs & D.J. Wilson (2012), "Radiation-induced cancer: A modern view." Br. J. Radiol. 85(1020):1166–1173. doi:10.1259/bjr/25026140.
Sheen, S. et al. (2016), "An updated review of case-control studies of lung cancer and indoor radon-Is indoor radon the risk factor for lung cancer?", Ann. Occup. Environ. Med., 28(1), doi:10.1186/s40557-016-0094-3.
Sher, T., G. Dy & A.A. Adjei (2008), "Small cell lung cancer.", J. Thorac. Oncol. 2(8):S269–S271. doi:10.1097/01.jto.0000283046.50283.51.
Smith, J. et al. (2003), "Impact of DNA ligase IV on the delity of end joining in human cells.", Nucleic Acids Research. 31(8):2157-2167.doi:10.1093/nar/gkg317
Smith, L.E. et al. (2003), "Radiation-induced genomic instability: Radiation quality and dose response.", Health Phys. 85(1):23–29. doi:10.1097/00004032-200307000-00006.
Sutherland, B.M. et al. (2000), "Clustered DNA damages induced in isolated DNA and in human cells by low doses of ionizing radiation.", J. of Rad. Res. 43 Suppl(S):S149-52. doi: 10.1269/jrr.43.S149
Taeger, D. et al., (2006), Role of exposure to radon and silicosis in the cell type of lung carcinoma in German uranium miners, Cancer, 106(4):881-889.
Torres-Durán M. et al. (2014), "Residential radon and lung cancer in never smokers. A systematic review.", Cancer Lett. 345(1):21–26. doi:10.1016/j.canlet.2013.12.010.
UNSCEAR 2019 report. United Nations: Scientific Committee on the Effects of Atomic Radiation. Retrieved October 21, 2022, https://www.unscear.org/unscear/en/publications/2019.html
Vogelstein, B. & K.W. Kinzler (2004), "Cancer genes and the pathways they control.", Nat. Med, 10(8):789–799. doi:10.1038/nm1087.
World Health Organization R guid. (2009), "Indoor Radon a Public Health Perspective.", Int J Environ Stud. 67(1):108. doi:10.1080/00207230903556771.
Wu, L.-J. et al. (1999), "Targeted cytoplasmic irradiation with alpha particles induces mutations in mammalian cells.", Proc Natl Acad Sci. 96(9):4959–4964. doi:10.1073/pnas.96.9.4959.
Zaballa, I. and M. Eidemüller (2016), "Mechanistic study on lung cancer mortality after radon exposure in the Wismut cohort supports important role of clonal expansion in lung carcinogenesis.", Radiation and Environmental Biophysics, 55(3).
Zabarovsky, E.R., M.I. Lerman & J.D. Minna (2002), "Tumor suppressor genes on chromosome 3p involved in the pathogenesis of lung and other cancers.", Oncogene, 21(45):6915-6935, doi:10.1038/sj.onc.1205835.
Zarnke, A.M. et al. (2019), "BEIR VI radon: The rest of the story.", Chem Biol Interact. 301(February):81–87. doi:10.1016/j.cbi.2018.11.012.